Organism: Halorhodospira halophila (strain DSM 244 / SL1) (Ectothiorhodospira halophila (strain DSM 244 / SL1))

Sub-pathway: L-tryptophan from chorismate
Step 2 of 5: Anthranilate phosphoribosyltransferase, gene trpD (Hhal_2080), UniProt A1WYT2, EC 2.4.2.18
  N-(5-phospho-beta-D-ribosyl)anthranilate + diphosphate = 5-phospho-alpha-D-ribose 1-diphosphate + anthranilate [RHEA:11768]
  Cofactors: Mg(2+)
  Function: Catalyzes the transfer of the phosphoribosyl group of 5-phosphorylribose-1-pyrophosphate (PRPP) to anthranilate to yield N-(5'-phosphoribosyl)-anthranilate (PRA).
  Evidence for the pathway: by sequence model
Step 3 of 5: N-(5'-phosphoribosyl)anthranilate isomerase, gene trpF (Hhal_1805), UniProt A1WY07, EC 5.3.1.24
  N-(5-phospho-beta-D-ribosyl)anthranilate = 1-(2-carboxyphenylamino)-1-deoxy-D-ribulose 5-phosphate [RHEA:21540]
  Evidence for the pathway: by sequence model
Step 5 of 5: Tryptophan synthase alpha chain, gene trpA (Hhal_1803), UniProt A1WY05, EC 4.2.1.20
  (1S,2R)-1-C-(indol-3-yl)glycerol 3-phosphate + L-serine = D-glyceraldehyde 3-phosphate + L-tryptophan + H2O [RHEA:10532]
  Function: The alpha subunit is responsible for the aldol cleavage of indoleglycerol phosphate to indole and glyceraldehyde 3-phosphate.
  Evidence for the pathway: by sequence model

Pathway: L-tryptophan biosynthesis (amino-acid biosynthesis) in Halorhodospira halophila (strain DSM 244 / SL1) (Ectothiorhodospira halophila (strain DSM 244 / SL1)).
